Organism: Staphylococcus aureus (strain COL)

Sub-pathway: GMP from guanine
Step 1 of 1: Hypoxanthine-guanine phosphoribosyltransferase, gene hpt (SACOL0554), UniProt Q5HIG5, EC 2.4.2.8
  hypoxanthine + 5-phospho-alpha-D-ribose 1-diphosphate => IMP + diphosphate [RHEA:17973]
  guanine + 5-phospho-alpha-D-ribose 1-diphosphate => GMP + diphosphate [RHEA:25424]
  Cofactors: Mg(2+)
  Location: Cytoplasm
  Function: Purine salvage pathway enzyme that catalyzes the transfer of the ribosyl-5-phosphate group from 5-phospho-alpha-D-ribose 1-diphosphate (PRPP) to the N9 position of the 6-oxopurines hypoxanthine and guanine to form the corresponding ribonucleotides IMP (inosine 5'-monophosphate) and GMP (guanosine 5'-monophosphate), with the release of PPi.
  Evidence for the pathway: by similarity

Pathway: GMP biosynthesis via salvage pathway (purine metabolism) in Staphylococcus aureus (strain COL).
